MNXR122247: sn-2 acyl-lipid omega-3 desaturase (ferredoxin)

Reaction: 2 a reduced ferredoxin [iron-sulfur] cluster (MNXM169) + 2 H(+) (MNXM1) + O2 (MNXM735438) + 1-18:2-2-18:2-digalactosyldiacylglycerol (MNXM9563) = 2 an oxidized ferredoxin [iron-sulfur] cluster (MNXM178) + 1-18:3-2-18:2-digalactosyldiacylglycerol (MNXM9571) + 2 H2O (WATER)
Mass and charge balanced.
Compounds:
- a reduced ferredoxin [iron-sulfur] cluster (MNXM169; metacycM:Reduced-ferredoxins), Fe2S2*8, charge 1, SMILES [*][*][Fe+2]1([*][*])[S-2][Fe+3]([*][*])([*][*])[S-2]1
- H(+) (MNXM1; mnx:PROTON), H, charge 1, SMILES [H+]
- O2 (MNXM735438; chebi:15379), O2, charge 0, SMILES O=O
- 1-18:2-2-18:2-digalactosyldiacylglycerol (MNXM9563; metacycM:CPD-8082), C51H88O15, charge 0, SMILES CCCCC/C=C\C/C=C\CCCCCCCC(=O)OC[C@H](CO[C@@H]1O[C@H](CO[C@@H]2O[C@H](CO)[C@H](O)[C@H](O)[C@H]2O)[C@H](O)[C@H](O)[C@H]1O)OC(=O)CCCCCCC/C=C\C/C=C\CCCCC
- an oxidized ferredoxin [iron-sulfur] cluster (MNXM178; metacycM:Oxidized-ferredoxins), Fe2S2*8, charge 2, SMILES [*][*][Fe+3]1([*][*])[S-2][Fe+3]([*][*])([*][*])[S-2]1
- 1-18:3-2-18:2-digalactosyldiacylglycerol (MNXM9571; metacycM:CPD-8084), C51H86O15, charge 0, SMILES CC/C=C\C/C=C\C/C=C/CCCCCCCC(=O)OC[C@H](CO[C@@H]1O[C@H](CO[C@@H]2O[C@H](CO)[C@H](O)[C@H](O)[C@H]2O)[C@H](O)[C@H](O)[C@H]1O)OC(=O)CCCCCCC/C=C\C/C=C\CCCCC
- H2O (WATER; mnx:WATER), H2O, charge 0, SMILES [H]O[H]
EC numbers: 1.14.19.35 (sn-2 acyl-lipid omega-3 desaturase (ferredoxin))

The same reaction in each source database:
- MetaCyc RXN-8310: 1-18:2-2-18:2-digalactosyldiacylglycerol + dioxygen + 2 a reduced ferredoxin [iron-sulfur] cluster + 2 H+ => 1-18:3-2-18:2-digalactosyldiacylglycerol + 2 H2O + 2 an oxidized ferredoxin [iron-sulfur] cluster
